Organism: Rattus norvegicus
Source: miRTarBase
Content: experimentally tested microRNA to target interactions; genes are those of the organism named

Repressed targets with strong evidence (3):
- Arl2 (ARF like GTPase 2): Reporter assay;Western blot;qRT-PCR;Other; PMID 20007690
- Bcl2 (BCL2, apoptosis regulator): Luciferase reporter assay, qRT-PCR, Western blot (site UCUCCUGGCUGUCUCUGAAGACGCUGCUCAG); PMID 19232449
- Cdc25a (cell division cycle 25A): Luciferase reporter assay (site CACTGAAGTGCTGCTG); PMID 18949056

microRNA: rno-miR-15b-5p
